A lipid-related gene of Arabidopsis thaliana (LIPID MAPS Proteome Database).

Catalytic Activity: CTP + phosphatidate = diphosphate + CDP- diacylglycerol.
Pathway: Phospholipid metabolism; CDP-diacylglycerol biosynthesis; CDP-diacylglycerol from sn-glycerol 3-phosphate: step 3/3.
Similarity: Belongs to the CDS family.
GO function: phosphatidate cytidylyltransferase activity (IMP)
GO process: CDP-diacylglycerol biosynthetic process (IEA)
GO component: integral component of membrane (IEA); plastid (IDA)
Domains: Phosphatidate cytidylyltransferase

This is CDS4, cytidinediphosphate diacylglycerol synthase 4 (Arabidopsis thaliana).